MNXR117774: dehydroascorbate hydrolase

Reaction: H(+) (MNXM1) + 2,3-dioxo-L-gulonate (MNXM741619) = dehydroascorbate (bicyclic form) (MNXM7266)
Mass and charge balanced.

The same reaction in each source database:
- MetaCyc RXN-12861 (dehydroascorbate hydrolase): dehydroascorbate (bicyclic form) => 2,3-didehydro-L-gulonate + H+
- ModelSEED rxn23210 (dehydroascorbate hydrolase; RXN-12861.c): dehydroascorbate (bicyclic form) = H+ + 2,3-Dioxo-L-gulonate
